Classic and backdoor pathways of androgen biosynthesis in human sexual development
Classic and backdoor pathways of androgen biosynthesis in human sexual development. Hyun Gyung Lee, et al. Ann Pediatr Endocrinol Metab. 2022 Jun;27(2):83-89. PMC9260366, F1

Classic pathway of steroidogenesis. P450scc cleaves the cholesterol side-chain to produce pregnenolone. 3βHSD2 mediates the conversion of Δ5 steroids present in the left-hand column to Δ4 steroids. The 17, 20 lyase activity of P450c17 transforms 17OH-pregnenolone into DHEA in the zona reticularis and testicular Leydig cells; only tiny amounts of 17OH-progesterone are transformed to androstenedione in humans, but this reaction occurs more commonly in other mammals. Testicular 17β-hydroxysteroid dehydrogenase type 3 (17βHSD3) transforms DHEA to androstenediol and androstenedione to testosterone; low concentrations of adrenal 17βHSD5 (AKR1C3) in the zona reticularis yield small amounts of testosterone. In ovarian granulosa cells, P450aro (aromatase) transforms androstenedione to estrone and testosterone to estradiol; in estrogenic tissues (breast, ovary, and fat), 17βHSD1 transforms estrone into estradiol. In genital skin, 5α-reductase type 2 further activates testosterone to dihydrotestosterone (DHT). StAR, steroidogenic acute regulatory protein; DOC, deoxycorticosterone; 17OH-Preg, 17OH-pregnenolone; DHEA, dehydroepiandrosterone.
